MNXR180790: phospholipid: diacylglycerol acyltransferase (16:0)

Reaction: 1,3-dihexadecanoyl-2-(9Z-octadecenoyl)glycerol + 1-octadec-11-enoyl-sn-glycerol 3-phosphate = 1,2-Diacyl-sn-glycerol (1-hexadecanoyl,2-(9Z)-octadecenoyl, 16:0/18:1(9Z)) + 1-(11Z)-octadecenoyl,2-hexadecanoyl-sn-glycerol 3-phosphate
Not balanced or not checked.
Compounds:
- 1,3-dihexadecanoyl-2-(9Z-octadecenoyl)glycerol (MNXM133744; chebi:75688), C53H100O6, charge 0, SMILES CCCCCCCC/C=C\CCCCCCCC(=O)OC(COC(=O)CCCCCCCCCCCCCCC)COC(=O)CCCCCCCCCCCCCCC
- 1-octadec-11-enoyl-sn-glycerol 3-phosphate (MNXM732146; seedM:cpd15328)
- 1,2-Diacyl-sn-glycerol (1-hexadecanoyl,2-(9Z)-octadecenoyl, 16:0/18:1(9Z)) (MNXM145574; biggM:12dgr1601819Z)
- 1-(11Z)-octadecenoyl,2-hexadecanoyl-sn-glycerol 3-phosphate (MNXM145696; biggM:pa18111Z160)

The same reaction in each source database:
- ModelSEED rxn35030 (phospholipid: diacylglycerol acyltransferase (16:0); R_PLDAGAT1601819Z1601): 1,2-Diacyl-sn-glycerol (1-hexadecanoyl,2-(9Z)-octadecenoyl, 16:0/18:1(9Z)) + 1-(11Z)-octadecenoyl,2-hexadecanoyl-sn-glycerol 3-phosphate = 1-octadec-11-enoyl-sn-glycerol 3-phosphate + Triacylglycerol (16:0/18:1(9Z)/16:0)
